DYNC1H1
Organism: Homo sapiens

Complexes listed under this subunit:
DYNC1LI2, DYNC1H1 [PDB; PDB:6f1y, PDB:7z8l]
DYNC1H1 x2 [PDB; PDB:9e0x, PDB:9e10, PDB:6f1v, PDB:5nug, PDB:5owo]
DYNC1LI2, DYNC1I2, DYNC1H1 x2, MAPK8IP3 x2 [PDB; PDB:8pr2, PDB:8pr3]
PAFAH1B1 x2, DYNC1H1 [PDB; PDB:8dyv, PDB:9e11, PDB:9dzy, PDB:8fdt, PDB:8fdu, PDB:9e0z, PDB:9e22, PDB:8dyu]
Dynein-1 complex, variant 9: DYNC1I1 x2, DYNC1LI2 x2, DYNLT1 x2, DYNC1H1 x2, DYNLL2 x2, DYNLRB1 x2 [ComplexPortal; PMID 24986880, 29662141, 35006274, 14755292, 36973253, 30016153, 33957056; PDB:5OWO, PDB:6F1V]
Dynein-1 complex, variant 16: DYNLT3 x2, DYNC1I2 x2, DYNC1H1 x2, DYNLL2 x2, DYNLRB1 x2, DYNC1LI1 x2 [ComplexPortal; PMID 24986880, 14755292, 35006274, 36973253, 30016153, 33957056, 19229290; PDB:5OWO, PDB:6F1V]
Dynein-1 complex, variant 14: DYNC1I1 x2, DYNLT3 x2, DYNC1H1 x2, DYNLL2 x2, DYNLRB1 x2, DYNC1LI1 x2 [ComplexPortal; PMID 24986880, 14755292, 35006274, 36973253, 30016153, 33957056, 19229290; PDB:5OWO, PDB:6F1V]
Dynein-1 complex, variant 13: DYNC1I1 x2, DYNC1LI2 x2, DYNLT3 x2, DYNC1H1 x2, DYNLL2 x2, DYNLRB1 x2 [ComplexPortal; PMID 24986880, 29662141, 35006274, 14755292, 36973253, 30016153, 33957056; PDB:5OWO, PDB:6F1V]
Dynein-1 complex, variant 11: DYNC1LI2 x2, DYNLT1 x2, DYNC1I2 x2, DYNC1H1 x2, DYNLL2 x2, DYNLRB1 x2 [ComplexPortal; PMID 24986880, 29662141, 35006274, 14755292, 36973253, 30016153, 33957056; PDB:5OWO, PDB:6F1V]
Dynein-1 complex, variant 12: DYNLT1 x2, DYNC1I2 x2, DYNC1H1 x2, DYNLL2 x2, DYNLRB1 x2, DYNC1LI1 x2 [ComplexPortal; PMID 24986880, 14755292, 35006274, 36973253, 30016153, 33957056, 19229290; PDB:5OWO, PDB:6F1V]
Dynein-1 complex, variant 10: DYNC1I1 x2, DYNLT1 x2, DYNC1H1 x2, DYNLL2 x2, DYNLRB1 x2, DYNC1LI1 x2 [ComplexPortal; PMID 24986880, 14755292, 35006274, 36973253, 30016153, 33957056, 19229290; PDB:5OWO, PDB:6F1V]
Dynein-1 complex, variant 15: DYNC1LI2 x2, DYNLT3 x2, DYNC1I2 x2, DYNC1H1 x2, DYNLL2 x2, DYNLRB1 x2 [ComplexPortal; PMID 24986880, 29662141, 35006274, 14755292, 36973253, 30016153, 33957056; PDB:5OWO, PDB:6F1V]